Reaction: NADH (MNXM10) + trans,cis-tetradec-2,4-enoyl-acp (MNXM13057) = cis-tetradec-4-enoyl-acp (MNXM11118) + NAD(+) (MNXM8)
Not balanced or not checked.
Compounds:
- NADH (MNXM10; chebi:57945), C21H27N7O14P2, charge -2, SMILES NC(=O)C1=CN([C@@H]2O[C@H](COP(=O)([O-])OP(=O)([O-])OC[C@H]3O[C@@H](N4C=NC5=C4N=CN=C5N)[C@H](O)[C@@H]3O)[C@@H](O)[C@H]2O)C=CC1
- trans,cis-tetradec-2,4-enoyl-acp (MNXM13057; seedM:cpd16610)
- cis-tetradec-4-enoyl-acp (MNXM11118; seedM:cpd16616)
- NAD(+) (MNXM8; chebi:57540), C21H26N7O14P2, charge -1, SMILES NC(=O)C1=CC=C[N+]([C@@H]2O[C@H](COP(=O)([O-])OP(=O)([O-])OC[C@H]3O[C@@H](N4C=NC5=C4N=CN=C5N)[C@H](O)[C@@H]3O)[C@@H](O)[C@H]2O)=C1

The same reaction in each source database:
- ModelSEED: NADH + trans,cis-tetradec-2,4-enoyl-acp = NAD + cis-tetradec-4-enoyl-acp

Names: 2enoyl-acp reductase (c14:1(c5)); C14:1(C5)-2ENOYLACP-REDUCTASE-RXN

Source identifiers: ModelSEED rxn12311
MetaNetX MNXR136888
